Autophagy-Lysosomal Pathway as Potential Therapeutic Target in Parkinson’s Disease
Autophagy-Lysosomal Pathway as Potential Therapeutic Target in Parkinson’s Disease. Srinivasa Reddy Bonam, et al. Cells. 2021 Dec;10(12):3547. PMC8700067, F4

The macroautophagy pathway and potential drug targets for PD treatment. The diagram includes current small therapeutics and drug candidates (small molecules and peptides) that act at different stages of the macroautophagy pathways and might be beneficial in PD.

Automatic matches of the figure's words to Homo sapiens gene names (unchecked): ULK1, MTOR, ATG12, TFEB
